Reaction: NADH + CO2 + 4-methylcatechol = (1R,6S)-1,6-dihydroxy-4-methylcyclohexa-2,4-diene-1-carboxylate + NAD(+)
Mass and charge balanced.
Compounds:
- NADH (MNXM10; chebi:57945), C21H27N7O14P2, charge -2, SMILES NC(=O)C1=CN([C@@H]2O[C@H](COP(=O)([O-])OP(=O)([O-])OC[C@H]3O[C@@H](N4C=NC5=C4N=CN=C5N)[C@H](O)[C@@H]3O)[C@@H](O)[C@H]2O)C=CC1
- CO2 (MNXM13; chebi:16526), CO2, charge 0, SMILES O=C=O
- 4-methylcatechol (MNXM961; chebi:17254), C7H8O2, charge 0, SMILES CC1=CC(O)=C(O)C=C1
- (1R,6S)-1,6-dihydroxy-4-methylcyclohexa-2,4-diene-1-carboxylate (MNXM3734; chebi:58768), C8H9O4, charge -1, SMILES CC1=C[C@H](O)[C@@](O)(C(=O)[O-])C=C1
- NAD(+) (MNXM8; chebi:57540), C21H26N7O14P2, charge -1, SMILES NC(=O)C1=CC=C[N+]([C@@H]2O[C@H](COP(=O)([O-])OP(=O)([O-])OC[C@H]3O[C@@H](N4C=NC5=C4N=CN=C5N)[C@H](O)[C@@H]3O)[C@@H](O)[C@H]2O)=C1

The same reaction in each source database:
- BiGG: CO2 CO2 + Nicotinamide adenine dinucleotide - reduced + 4-Methylcatechol = Nicotinamide adenine dinucleotide + Cis-1,2-Dihydroxy-4-methylcyclohexa-3,5-diene-1-carboxylate
- KEGG: cis-1,2-Dihydroxy-4-methylcyclohexa-3,5-diene-1-carboxylate + NAD+ <=> 4-Methylcatechol + CO2 + NADH + H+
- Rhea: (1R,6S)-1,6-dihydroxy-4-methylcyclohexa-2,4-diene-1-carboxylate + NAD(+) = 4-methylcatechol + CO2 + NADH
- ModelSEED: NAD + 4-Methylcyclohexa-3,5-diene-1,2-cis-diol-1-carboxylic acid = NADH + CO2 + 4-Methylcatechol

Names: 1 2 dihydrodihydroxybenzoate dehydrogenase; cis-1,2-dihydroxy-4-methylcyclohexa-3,5-diene-1-carboxylate:NAD+ oxidoreductase (decarboxylating); cis-1,2-Dihydroxy-4-methylcyclohexa-3,5-diene-1-carboxylate:NAD+ oxidoreductase (decarboxylating); 1,2-dihydrodihydroxybenzoate dehydrogenase; R05292; cis-1,2-Dihydroxy-4-methylcyclohexa-3,5-diene-1-carboxylate:NAD+; cis-1,2-dihydroxy-4-methylcyclohexa-3,5-diene-1-carboxylate dehydrogenase; cis-1,2-dihydroxy-4-methylcyclohexa-3,5-diene-1-carboxylate:NAD(P)+ oxidoreductase (decarboxylating); oxidoreductase (decarboxylating)
EC numbers: 1.3.1.67 (cis-1,2-dihydroxy-4-methylcyclohexa-3,5-diene-1-carboxylate dehydrogenase)
Source identifiers: BiGG DH4MCHCDH, KEGG R05292, Rhea 24228, ModelSEED rxn03604
MetaNetX MNXR97355
